potassium phosphate
Rattus norvegicus, Comparative Toxicogenomics Database, MeSH C013216

Potassium phosphate results in increased expression of mRNA:
- Bmp2, Msx2, Runx2 (PMID 24561004)

Interactions in context:
- Fluorides inhibits the reaction [potassium phosphate results in increased expression of BMP2 mRNA] (PMID 24561004)
- Fluorides inhibits the reaction [potassium phosphate results in increased expression of MSX2 mRNA] (PMID 24561004)
- Fluorides inhibits the reaction [potassium phosphate results in increased expression of RUNX2 mRNA] (PMID 24561004)

Effects on cell and tissue processes:
- Fluorides inhibits the reaction [potassium phosphate results in decreased cell population proliferation], in Aorta, Thoracic, Muscle, Smooth, Cells, Cultured (PMID 24561004)
- potassium phosphate results in decreased cell population proliferation, in Aorta, Thoracic, Muscle, Smooth, Cells, Cultured (PMID 24561004)
- potassium phosphate promotes the reaction [Deferoxamine inhibits the reaction [Iron results in increased membrane lipid catabolic process]], in Brain, Synaptosomes (PMID 3390189)
